IL10RB+IL20RA
Organism: Homo sapiens

Ligands in cell-cell communication lists:
- IL26 (Interleukin-26): listed by CellChatDB (via LIANA), CellPhoneDB (via LIANA), Cellinker (via LIANA), ICELLNET (via LIANA), LIANA consensus, OmniPath ligrecextra; PMID 14764663